tetrahydrocorphinate (cpd24797) in ModelSEED biochemistry

formula C42H47N6NiO14, charge -5, mass 925.0; SMILES C[C@@]1(CC(N)=O)C2=C[C@H]3[C@@H](CCC(=O)[O-])[C@](C)(CC(N)=O)C4=[N+]3[Ni-2]35[N]6C(=CC(=[N+]23)[C@H]1CCC(=O)[O-])C(CC(=O)[O-])[C@H](CCC(=O)[O-])C6=CC1=[N+]5C(C4)[C@@H](CC(=O)[O-])C1CCC(=O)[O-]; InChIKey IKLJISDWJAQYEG-YIMHMQNZSA-I

MetaCyc CPD-7591

Formed in:
- dihydrocorphinate + Donor-H2 <=> Acceptor + tetrahydrocorphinate (rxn24589)
Consumed in:
- tetrahydrocorphinate <=> factor F430 seco-precursor (rxn24590)